Reaction class: C1b-C1y:*-O2x:C5a+O1a-C1y+O1a; C5a-C1y:*-*:C1b+C1c+O5a-C1y+C1y+O1a; O1a-O2x:*-C1y:C1c-C1y
KEGG reaction class RC00434 (atom-type changes at the reaction centre, the different atoms and the matched atoms)

Substrate-product pairs
  D-Ribose 5-phosphate / D-Ribulose 5-phosphate
  L-Rhamnose / L-Rhamnulose
  L-Fucose / L-Fuculose
  Sedoheptulose 7-phosphate / D-glycero-beta-D-manno-Heptose 7-phosphate
  Sedoheptulose 7-phosphate / D-glycero-alpha-D-manno-Heptose 7-phosphate
  Sedoheptulose 7-phosphate / D-glycero-D-manno-Heptose 7-phosphate

Reactions
  D-Ribose 5-phosphate <=> D-Ribulose 5-phosphate (R01056)
  L-Rhamnose <=> L-Rhamnulose (R02437)
  L-Fucose <=> L-Fuculose (R03163)
  Sedoheptulose 7-phosphate <=> D-glycero-beta-D-manno-Heptose 7-phosphate (R05645)
  Sedoheptulose 7-phosphate <=> D-glycero-D-manno-Heptose 7-phosphate (R09768)
  Sedoheptulose 7-phosphate <=> D-glycero-alpha-D-manno-Heptose 7-phosphate (R09769)

Pathways
  Pentose phosphate pathway (rn00030)
  Fructose and mannose metabolism (rn00051)
  Biosynthesis of various nucleotide sugars (rn00541)
  Carbon fixation by Calvin cycle (rn00710)
  Metabolic pathways (rn01100)
  Biosynthesis of secondary metabolites (rn01110)
  Microbial metabolism in diverse environments (rn01120)
  Carbon metabolism (rn01200)
  Biosynthesis of amino acids (rn01230)
  Biosynthesis of nucleotide sugars (rn01250)

Orthologs
  ribose 5-phosphate isomerase A [EC:5.3.1.6] (K01807)
  ribose 5-phosphate isomerase B [EC:5.3.1.6] (K01808)
  L-rhamnose isomerase [EC:5.3.1.14] (K01813)
  L-fucose/D-arabinose isomerase [EC:5.3.1.25 5.3.1.3] (K01818)
  L-rhamnose isomerase / sugar isomerase [EC:5.3.1.14 5.3.1.-] (K01820)
  D-sedoheptulose 7-phosphate isomerase [EC:5.3.1.28] (K03271)
